Relations of Homo sapiens ASH2L in Comparative Toxicogenomics Database, through Pathway Commons
Pathway Commons computed the links between genes from records about chemicals. Many just mean that two genes share a chemical or a treatment in the cited papers.

ASH2L has its state changed by OGA.
ASH2L is affected by (-)-epigallocatechin 3-gallate [PMID 22079256]; 2,2',4,4'-Tetrabromodiphenyl ether [PMID 31675489]; 2,4,6-tribromophenol [PMID 31675489]; 2,4-dibromophenyl 2,4,6-tribromophenyl ether [PMID 31675489]; 3,3',5,5'-tetrabromobisphenol A [PMID 31675489]; FR900359 [PMID 37730182]; benzo[a]pyrene [PMID 30157460]; benzophenanthridine [PMID 23117580]; bisphenol A [PMID 31675489]; carbamazepine [PMID 24752500]; cisplatin [PMID 27594783]; copper(II) sulfate [PMID 19549813]; cyclosporin A [PMID 25562108]; decabromodiphenyl ether [PMID 31675489]; desferrioxamine B [PMID 23483119]; diclofenac [PMID 24752500]; doxorubicin [PMID 29803840]; enzyme inhibitor [PMID 23301498]; ethanol [PMID 28986285, 35149083]; folic acid [PMID 21867686]; methyl methanesulfonate [PMID 23649840]; methylmercury chloride [PMID 28001369]; potassium chromate [PMID 22079256]; valproic acid [PMID 25979313].